Hedgehog signaling pathway
Gallus gallus pathway, WikiPathways WP790
This pathway was inferred from Homo sapiens pathway WP47(r20775)] with a 80% conversion rate.
Classified as: Hedgehog signaling pathway

The Hedgehog proteins are a family of secreted ligands that include sonic hedgehog, Indian hedgehog and desert hedgehog in humans. Binding of Hedgehog ligands to their receptors, Patched 1 and 2, prevents inhibition of a 7 transmembrane receptor called Smoothened. This leads to activation of GLI family of transcription factors (GLI1-3). Signaling through the Hedgehog pathway is essential for development of many tissues and organs. This pathway is highly conserved among metazoans. Aberrant activation of this pathway has been associated with a number of human malignancies including carcinoma of lung, esophagus, pancreas and prostate.

Source: NetPath http://www.netpath.org/pathways?path_id=NetPath_10

NetPath:10 ; cellmap:10 - Hedgehog Signaling Pathway
This cancer signaling pathway is available at Cancer Cell Map (http://cancer.cellmap.org) and NetPath (http://www.netpath.org) and is part of a collaborative project between the Computational Biology Center at Memorial Sloan-Kettering Cancer Center (http://cbio.mskcc.org), PandeyLab at Johns Hopkins University (http://pandeylab.igm.jhmi.edu) and Institute of Bioinformatics (http://www.ibioinformatics.org).  If you use this pathway, you must cite the Cancer Cell Map and NetPath websites until the pathway is published.

http://cancer.cellmap.org; http://www.netpath.org

Interactions (the order is not curated; it follows the arrows of the diagram):
1. SMO -> STK36
2. PTCH1 -> SMO
3. PTCH1 -> PTCH1 (dashed line)
4. CDC2 (CDK1) -> CCNB1
5. CCNB1 -> CDC2 (CDK1) (dashed line)
6. GLI1 -> GLI1 (dashed line)
7. GLI2 -> GLI2 (dashed line)
8. GLI3 -> GLI3 (dashed line)
9. SKI -> GLI3
10. PTCH2 is linked to D
11. PTCH2 -> SMO
12. PTCH1 is linked to D
13. CY->PM -> RAB23
14. RAB23 -> RAB23 (dashed line)
15. SUFU -> SUFU
16. SUFU -> SUFU (dashed line)
17. SAP18 -> SUFU
18. SAP18 -> GLI1

Also drawn, without a connecting line: SMO; SIN3A; CCNB1

Genes and proteins (22): PTCH2, SHH, CDK1, PTCH1, DHH, SMO, IHH, GLI3, SKI, SUFU, SAP18, SIN3A, GLI1, GAS1, CREBBP, DYRK1A, GLI2, STK36, CCNB1, RAB23, IGF2, HHIP

Diagram labels: Accession Number: NetPath 10; cellmap:10; Receptor; Ligand; PM->EN; Molecule in the pathway; Proteins in a complex interaction; Enzyme complex; Molecular Association; (Protein-protein interaction); Reaction through unknown mechanisms/molecules; CY->NU; Autophosphorylation; Acetylation; Deacetylation; Glycosylation; Methylation; Demethylation; Palmitoylation; Phosphorylation; Dephosphorylation; Proteolytic cleavage; Sumoylation; Desumoylation; Ubiquitination; Deubiquitination; Activation; Inhibition; Recruitment; Control; Translocation; Cytoplasm; Extracellular; Endosome; Endoplasmic reticulum; Golgi apparatus; Mitochondrion; Nucleus; Plasma membrane
References:
- Mohler J (1988) Requirements for hedgehod, a segmental polarity gene, in patterning larval and adult cuticle of Drosophila. Genetics. PMID 3147217
- Lum L et al. (2004) The Hedgehog response network: sensors, switches, and routers. Science. PMID 15205520